Organism: Helicobacter pylori (Campylobacter pylori)

Member: Aminopyrimidine aminohydrolase, gene tenA, UniProt A8KRL3, EC 3.5.99.2
  4-amino-5-aminomethyl-2-methylpyrimidine + H2O = 4-amino-5-hydroxymethyl-2-methylpyrimidine + NH4(+) [RHEA:31799] PMID:19780837
  Function: Catalyzes an amino-pyrimidine hydrolysis reaction at the C5' of the pyrimidine moiety of thiamine compounds to give a hydroxymethylpyrimidine (HMP). Displays low activity on 4-amino-5-aminomethyl-2-methylpyrimidine as substrate, indicating that the enzyme may act on a different HMP precursor that may derive from the human stomach food assumption or processing. Is probably involved in thiamine biosynthesis. Does not display thiaminase II activity, as it is unable to hydrolyze thiamine.
  Evidence for the pathway: curator inference (PMID:19780837)

Pathway: thiamine diphosphate biosynthesis (cofactor biosynthesis) in Helicobacter pylori (Campylobacter pylori).
